FKBP1A
Organism: Homo sapiens
Identifier: P62942
Protein name: Peptidyl-prolyl cis-trans isomerase FKBP1A

Regulation collected from pathway and interaction resources:
- MTOR (Serine/threonine-protein kinase mTOR) acts on FKBP1A [BioGRID, DIP, HINT, HPRD, InnateDB, IntAct, Lit-BM-17, PhosphoPoint, SPIKE; PMID 10089303, 15796538, 35211260, 36135776, 7822316, 8662507, 7539137, 15284440, 15467718, 17148612, 17991864, 20639890, 20851351, 22487935, 29997244, 32131492, 32747768, 36533617, 9334222, 15268862, 22664266, 17145710]
- TGFBR1 (TGF-beta receptor type-1) inhibits FKBP1A [Cui2007, DIP, HINT, HPRD, Lit-BM-17, NetPath, PhosphoPoint, SPIKE, Wang; PMID 10025408, 15761148, 16049346, 24658140, 7518616, 7791754, 9346894, 17145710]
- Signalling regulators without a cited paper, each inhibits FKBP1A: BAMBI [Wang]
- Signalling regulators without a cited paper, each acts on FKBP1A: BMPR1B [PhosphoPoint]
- AR (Androgen receptor) regulates transcription of FKBP1A [HTRIdb; PMID 20610535]
- GLI1 (Transcription activator GLI1) represses transcription of FKBP1A [TFactS; PMID 19095649]
- Small molecules without a cited paper, each acts on FKBP1A: 5284616, 6442177, 6918289 [CancerDrugsDB]
- Binding partners, no direction known: ACVR1B [HINT, InnateDB, Lit-BM-17; PMID 15908921, 16720724]; APP [HINT, InnateDB; PMID 21832049]; DHFR [HPRD, SPIKE; PMID 12812497, 16189514]; FKBP1A [BioGRID, HINT, HPRD, Lit-BM-17; PMID 10852943, 9871618, 10425089, 10656803, 11438723, 11735566, 32747768, 34809463, 36095197, 36533617, 37772190, 8521476, 8662507, 9346894, 9724721]; FKBP4 [HPRD, SPIKE; PMID 11164950, 16189514]; GLMN [HINT, HPRD, Lit-BM-17; PMID 11164950, 31490997, 8955134]; ITPR1 [BioGRID, CA1, HPRD, Lit-BM-17; PMID 16278292, 9346894, 8521476]; PPP3CA [HPRD, SPIKE, Wang; PMID 7543369, 8524402, 16189514]; RYR1 [BioGRID, CA1, HINT, HPRD, SPIKE; PMID 11279144, 12704193, 8521476, 11171121, 18268335, 11237759]; RYR3 [HINT, HPRD; PMID 11171121, 11598113]; TGFB1I1 [HPRD, SPIKE; PMID 12417722, 16713569]; TRPC3 [HPRD, TRIP; PMID 15199065]; YY1 [HPRD, SPIKE; PMID 7541038, 16189514]

Intercellular roles and location: intracellular, receptor
SIGNOR pathways: TGF-beta Signaling
NetPath pathways: Transforming growth factor beta (TGF-beta) receptor
SignaLink pathways: B-cell receptor; TGF